Enzyme: VHL
Organism: Homo sapiens
Modification: ubiquitination
Protein name: von Hippel-Lindau disease tumor suppressor

Substrates and sites (the sources may list a subunit or partner of the modifying enzyme):
1. HIF1A: Lys532 [HPRD; PMID 10944113]